Enoxaparin sodium (JAN/USP/INN)
KEGG drug D03674
Also called: Lovenox (TN)

Efficacy
  Anticoagulant, Antithrombin III activator

Targets
  SERPINC1 (AT3)

Pathways of the targets
  Complement and coagulation cascades (hsa04610)

Class
  Blood modifier agent
  DG01950  Antithrombotic agent
  DG01709  Heparin anticoagulant

Products
  ENOXAPARIN SODIUM (A-S Medication Solutions), ENOXAPARIN SODIUM (Amphastar Pharmaceuticals), ENOXAPARIN SODIUM (Amphastar Pharmaceuticals), ENOXAPARIN SODIUM (Apotex Corp.), ENOXAPARIN SODIUM (Asclemed USA), ENOXAPARIN SODIUM (BluePoint Laboratories), ENOXAPARIN SODIUM (Cardinal Health), ENOXAPARIN SODIUM (Cardinal Health), ENOXAPARIN SODIUM (Cardinal Health), ENOXAPARIN SODIUM (Cardinal Health), ENOXAPARIN SODIUM (Cardinal Health), ENOXAPARIN SODIUM (Cardinal Health), ENOXAPARIN SODIUM (Cardinal Health), ENOXAPARIN SODIUM (Fresenius Kabi USA), ENOXAPARIN SODIUM (Fresenius Kabi USA), ENOXAPARIN SODIUM (Fresenius Kabi USA), ENOXAPARIN SODIUM (Fresenius Kabi USA), ENOXAPARIN SODIUM (Fresenius Kabi USA), ENOXAPARIN SODIUM (Meitheal Pharmaceuticals), ENOXAPARIN SODIUM (NorthStar Rx LLC), ENOXAPARIN SODIUM (Sandoz), ENOXAPARIN SODIUM (Teva Parenteral Medicines), ENOXAPARIN SODIUM (Winthrop U.S.)

Classification
  Anatomical Therapeutic Chemical (ATC) classification > B BLOOD AND BLOOD FORMING ORGANS > B01 ANTITHROMBOTIC AGENTS > B01A ANTITHROMBOTIC AGENTS > B01AB Heparin group > B01AB05 Enoxaparin
  USP drug classification > Blood Products and Modifiers > Anticoagulants > Low Molecular Weight Heparins > Enoxaparin
  Therapeutic category of drugs in Japan > 3  Agents affecting metabolism > 33  Blood and body fluid agents > 333  Anticoagulants > 3339  Others
  Drug groups > Blood modifier agent > DG01950  Antithrombotic agent > DG01709  Heparin anticoagulant > DG00150  Heparin
  Target-based classification of drugs > Peptidases and inhibitors > Peptidase inhibitors > Serpin family > SERPINC1 (AT3)
  New drug approvals in Europe [br08329.html] > European public assessment reports (EPAR) authorised medicine
  New drug approvals in Japan [br08318.html] > Drugs with new active ingredients

Comment
  Sodium salt of a low-molecular weight Heparin obtained by alkaline depolymerization of the benzyl ester of Heparin from porcine mucosa.
  Low molecular weight heparin (LMWH)
  Therapeutic category: 3339
  ATC code: B01AB05
  Chemical structure group: DG00150
  Product (DG00150): D02112<JP/US> D04427<JP> D03674<JP/US> D04977<JP> D03353<JP/US>

Cross-references
  CAS: 679809-58-6
  PubChem: 17397770
